bromopyruvate
Columbidae, Comparative Toxicogenomics Database, MeSH C017092

Bromopyruvate results in decreased activity of protein:
- ME1 (PMID 7356971)
